Menthol
Gallus gallus, Comparative Toxicogenomics Database, MeSH D008610

Menthol results in increased activity of protein:
- TRPM8 (PMID 29054683)

Effects on cell and tissue processes:
- [Menthol results in increased activity of TRPM8 protein] which results in increased positive regulation of cytosolic calcium ion concentration, in HEK293 Cells (PMID 29054683)
